Zfp296 (MGI:MGI:1926956)
Organism: Mus musculus
Type: Gene Ontology causal activity model

Annotated activities:
- Zfp296 acts causally upstream of or within negative regulation of transcription by RNA polymerase II [PMID 24161396]
- Zfp296 has protein binding; input Klf4 [PMID 24161396]
- Zfp296 has transcription factor binding [PMID 24161396]
Other statements:
- Zfp296 (located in nucleus) [PMID 24161396]